Pathway figure: Vestibular and visual pathways in self-motion perception
Paper: The Neural Mechanisms of Visual and Vestibular Interaction in Self-Motion Perception. Jing Liu, et al. Biology (Basel). 2025 Jul;14(7). PMC12292577, F2
Candidate Homo sapiens genes, from OCR of the figure and alias matching: VIP, CPAMD8, MAPT, MTPN, SULT1A1, TRIP10, GPSM2

Caption: Vestibular and visual pathways in self-motion perception. The blue arrow represents the vestibular information pathway: peripheral vestibular signals are first transmitted to the vestibular nucleus (VN) and then relayed through the thalamus, primarily projected to the parieto-insular vestibular cortex (PIVC), and may further extend to the frontal cortex. The red arrow represents the visual information pathway: visual information from the retina is transmitted through the lateral geniculate nucleus (LGN) to the primary visual cortex (V1) and subsequently projected through the middle temporal area (MT) to other visual cortical regions involved in motion direction perception. MSTd, dorsal portion of medial superior temporal area; PIVC, parieto-insular vestibular cortex; VPS, visual posterior sylvian area; VIP, ventral intraparietal area; FEFsem, smooth eye movement region of the frontal eye field; STP, superior temporal polysensory area
